Sex-determining Region of Y Chromosome-related High-mobility-group Box 2 in Malignant Tumors: Current Opinions and Anticancer Therapy.
Sex-determining Region of Y Chromosome-related High-mobility-group Box 2 in Malignant Tumors: Current Opinions and Anticancer Therapy. Shi-Guang Cao, et al. Chin Med J (Engl). 2015 Feb 5;128(3):384-389. PMC4837871, Figure 2

The signaling pathways of sex-determining region of Y chromosome-related high-mobility-group box 2: WNT/β-catenin signaling pathway, Hippo signaling pathway, Survivin signaling pathway, signal transducers and activators of transcription 3 (STAT3) signaling pathway, Hedgehog signaling pathway. Downstream regulatory molecules: Nanog, cMyc, STAT3, Nestin, ABCG2, Survivin, Bcl-2, Oct4, HHAT, CD133.

Possible Homo sapiens genes, matched automatically to the figure's text: EGF, EGFR, CTNNB1, HHAT, SMO, STAT3, SOX2, ABCG2, NANOG
